# Mequitazine H1 Antihistamine Smooth Muscle Relaxation Action Pathway (SMP0174901, PW176587)

Organism: Homo sapiens
Category: Metabolite Pathway / Drug Action

## Summary
Mequitazine is an H1-antihistamine. H1-antihistamines interfere with the agonist action of histamine at the H1 receptor and are administered to attenuate inflammatory process in order to treat conditions such as allergic rhinitis, allergic conjunctivitis, and urticaria. H1-antihistamines act on H1 receptors in T-cells to inhibit the immune response, in blood vessels to constrict dilated blood vessels, and in smooth muscles of lungs and intestines to relax those muscles. H1-antihistamines interfere with the agonist action of histamine at the H1 receptor and are administered to attenuate inflammatory process in order to treat conditions such as allergic rhinitis, allergic conjunctivitis, and urticaria. H1-antihistamines act on H1 receptors in T-cells to inhibit the immune response, in blood vessels to constrict dilated blood vessels, and in smooth muscles of lungs and intestines to relax those muscles. Allergies causes blood vessel dilation which causes swelling (edema) and fluid leakage. Mequitazine also inhibits the H1 histamine receptor on bronchiole smooth muscle myocytes. This normally activates the Gq signalling cascade which activates phospholipase C which catalyzes the production of Inositol 1,4,5-trisphosphate (IP3) and Diacylglycerol (DAG). Because of the inhibition, IP3 doesn't activate the release of calcium from the sarcoplasmic reticulum, and DAG doesn't activate the release of calcium into the cytosol of the endothelial cell. This causes a low concentration of calcium in the cytosol, and it, therefore, cannot bind to calmodulin.Calcium bound calmodulin is required for the activation of myosin light chain kinase. This prevents the phosphorylation of myosin light chain 3, causing an accumulation of myosin light chain 3. This causes muscle relaxation, opening up the bronchioles in the lungs, making breathing easier.

## Proteins
Protein kinase C alpha type (PRKCA, P17252); Myosin light chain kinase, smooth muscle (MYLK, Q15746); Histamine H1 receptor (HRH1, P35367); Voltage-dependent P/Q-type calcium channel subunit alpha-1A (CACNA1A, O00555); Voltage-dependent L-type calcium channel subunit beta-1 (CACNB1, Q02641); Voltage-dependent calcium channel subunit alpha-2/delta-2 (CACNA2D2, Q9NY47); Inositol 1,4,5-trisphosphate receptor type 1 (ITPR1, Q14643); Myosin light chain 3 (MYL3, P08590); Calmodulin-1 (CALM1, P0DP23); Phospholipase; Calmodulin; Kinase

## Genes in the diagram
GNAQ, PLCB1, PPP1CB

## Compounds and other labels in the diagram
Calcium; diacylglycerol; Histamine; Inhibition; Inositol 1,4,5-trisphosphate; Magnesium; Manganese; Mequitazine; Phosphatidylinositol 4,5-bisphosphate; Protein

## References
PMID 29126136, PMID 17139284, PMID 17016423, PMID 26499181, PMID 6387510, PMID 6385987, PMID 7925473, PMID 12508121, PMID 3417683, PMID 3357795, PMID 2789520, PMID 11118617, PMID 10760467, PMID 9628581, PMID 10198165